GLUTARIC ACIDEMIA IIA
Organism: Homo sapiens
Source: DisGeNet, disease

Members (3):
1. ETFA, ETFB, ETFDH